Compound: N1,N8-Bis(4-coumaroyl)spermidine
KEGG compound C21169
Also called: N1,N10-Dicoumaroyl spermidine

Properties
* Formula: C25H31N3O4
* Exact mass: 437.2315
* Mol weight: 437.5313

Reactions
* 2 p-Coumaroyl-CoA + Spermidine <=> 2 CoA + N1,N8-Bis(4-coumaroyl)spermidine (R11200, EC 2.3.1.249)

Cross-references
* PubChem: 313369429
